Organism: Homo sapiens
Source: CORUM
Cell line: HEK 293T cells
Purification: anti tag coimmunoprecipitation; fluorescence microscopy
Reference: PMID 16547491

Subunits (2):
- MCRS1 (microspherule protein 1): Microspherule protein 1
- NDE1 (nudE neurodevelopment protein 1): Nuclear distribution protein nudE homolog 1

Complex: MCRS1-NDE1 complex
Results indicate that MCRS1 (p78) is essential for cell viability and it plays a critical role in mitosis and in particular the transition from the prometaphase to the metaphase segment of the mitotic process. Phosphorylation on certain sites of NDE1 leads to disassociation of the MCRS1-NDE1 complex.
Functions: mitotic cell cycle; centrosome
